RHEA:52744: cyclobis-(1->3)-alpha-D-isomaltosyl + H2O = alpha-isomaltosyl-(1->3)-isomaltose

Left side:
- cyclobis-(1->3)-alpha-D-isomaltosyl [cyclobis-(1→6)-α-nigerosyl]: CHEBI:136822; formula C24H40O20, charge 0; SMILES OC[C@H]1O[C@@H]2OC[C@H]3O[C@H](O[C@@H]4[C@@H](O)[C@@H](OC[C@H]5O[C@H](O[C@H]([C@H]2O)[C@@H]1O)[C@H](O)[C@@H](O)[C@@H]5O)O[C@H](CO)[C@H]4O)[C@H](O)[C@@H](O)[C@@H]3O
- H2O [water]: CHEBI:15377; formula H2O, charge 0; SMILES O
Right side:
- alpha-isomaltosyl-(1->3)-isomaltose [α-D-Glcp-(1→6)-α-D-Glcp-(1→3)-α-D-Glcp-(1→6)-D-Glcp]: CHEBI:136823; formula C24H42O21, charge 0; SMILES OC[C@H]1O[C@H](OC[C@H]2O[C@H](O[C@@H]3[C@@H](O)[C@@H](OC[C@H]4OC(O)[C@H](O)[C@@H](O)[C@@H]4O)O[C@H](CO)[C@H]3O)[C@H](O)[C@@H](O)[C@@H]2O)[C@H](O)[C@@H](O)[C@@H]1O
Reaction SMILES (left to right): OC[C@H]1O[C@@H]2OC[C@H]3O[C@H](O[C@@H]4[C@@H](O)[C@@H](OC[C@H]5O[C@H](O[C@H]([C@H]2O)[C@@H]1O)[C@H](O)[C@@H](O)[C@@H]5O)O[C@H](CO)[C@H]4O)[C@H](O)[C@@H](O)[C@@H]3O.[H]O[H]>>OC[C@H]1O[C@H](OC[C@H]2O[C@H](O[C@@H]3[C@@H](O)[C@@H](OC[C@H]4OC(O)[C@H](O)[C@@H](O)[C@@H]4O)O[C@H](CO)[C@H]3O)[C@H](O)[C@@H](O)[C@@H]2O)[C@H](O)[C@@H](O)[C@@H]1O
Status: approved, chemically balanced.
Cross-references: MetaCyc RXN-18149; KEGG R11789
Comment: RHEA:52744 part of RHEA:24844

Literature: PMID:27302067, PMID:15063208
